Pathway figure: Gene expression changes in the oxidative phosphorylation pathway
Paper: Adaptive Evolution of Sporosarcina pasteurii Enhances Saline–Alkali Resistance for High-Performance Concrete Crack Repair via MICP. Jieyu Liu, et al. Microorganisms. 2025 Jul;13(7). PMC12300605, F8

Caption: Gene expression changes in the oxidative phosphorylation pathway. (The arrows represent the transport and conversion processes of different ions in the channels of oxidative phosphorylation)
